The Pore-forming Equinatoxin (Equinatoxin) Family (TC 1.C.38)

Transporter Classification Database family. Class 1: Channels/Pores; subclass 1.C: Pore-Forming Toxins (Proteins and Peptides). 20 transport systems.

1.C.38.1.1  Equinatoxin II (EqtII) binds sphingomyelin specifically and localizes to the Golgi apparatus (Bakrac et al., 2010). Disrupting the key hydrophobic interaction between V60 and F163 (FraC numbering scheme) in the oligomerization interface of FraC, equinatoxin II (EqtII) and sticholysin II (StII) impairs the pore formation activity (Mesa-Galloso et al. 2016). Reviewed by Gupta et al. 2023.
Example: Equinatoxin of Actinia tenebrosa (P61915) [Animals]
Substrates: molecule
Protein: P61915 - DELTA-actitoxin-Ate1a - Actinia tenebrosa (Australian red waratah sea anemone) - 1 TMS - Secreted
PMIDs: 1973096, 1970442
Pfam: PF06369

1.C.38.1.2  Sticholysin I (cytolysin ST1; STNI STII; StiII; FraC) (Alvarez et al., 2009). Pore formation goes through a dimer intermediate and then generates the active octamer. Disrupting the key hydrophobic interaction between V60 and F163 (FraC numbering scheme) in the oligomerization interface of FraC, equinatoxin II (EqtII) and sticholysin II (StII) impairs the pore formation activity (Mesa-Galloso et al. 2016). Sticholysin II-mediated cytotoxicity may involve the activation of regulated intracellular responses that anticipates cell death (Soto et al. 2018). Sticholysins represent a prototype of proteins acting through the formation of protein-lipid toroidal pores. Peptides spanning the N-terminus of sticholysins mimic the permeabilizing activity of the full-length toxins (Mesa-Galloso et al. 2019). Phospholipids integrate into the ring of the toroidal pores, promoting their stabilization. Self-association and folding in the membrane determine the mode of action of peptides from the lytic segment of sticholysins (Ros et al. 2019). STNI and STNII are 94% identical. They form cations-selective hydrophilic pores of around 1 nm and causes cardiac stimulation and cytolysis. Lanio et al. 2001 showed that pore formation is a multi-step process that involves specific recognition of membrane sphingomyelin (but neither cholesterol nor phosphatidylcholine) using an aromatic rich region and an adjacent phosphocholine (POC) binding site, firm binding to the membrane (mainly driven by hydrophobic interactions) accompanied by the transfer of the N-terminal region to the lipid-water interface and finally pore formation after oligomerization of monomers. Cytolytic effects include red blood cell hemolysis, platelet aggregation and lysis, cytotoxic and cytostatic effects on fibroblasts. Lethality in mammals has been ascribed to severe vasospasm of coronary vessels, cardiac arrhythmia, and inotropic effects (Lanio et al. 2001).
Example: Sticholysin I of Stichodactyla helianthus [Animals]
Substrates: molecule
Protein: P81662 - DELTA-stichotoxin-She4a - Stichodactyla helianthus (Sun anemone) (Stoichactis helianthus) - 1 TMS - Secreted
Structures: 2KS4
PMIDs: 11306138, 10978735, 11478962, 17067649
Pfam: PF06369

1.C.38.1.3  Tenebrosin-A (fragment)AnimalsTenebrosin-A of Actinia tenebrosa (P30833)
Substrates: molecule
Protein: P30833 - Cytolysin tenebrosin-A - Actinia tenebrosa (Australian red waratah sea anemone) - Secreted
PMIDs: 1970442

1.C.38.1.4  Actinoporin Or-A, cation-selective pore forming tetrameric toxin AnimalsActinoporin Or-A of Oulactis orientalis (sea anenome) (Q5I4B8)
Substrates: cation
Protein: Q5I4B8 - DELTA-actitoxin-Oor1a - Oulactis orientalis (Japan anemone) (Anthopleura orientalis) - 1 TMS - Secreted
PMIDs: 16119454, 15787212
Pfam: PF06369

1.C.38.1.5  Echotoxin-2 precursor, Echt-2 hemolysin (276 aas). Pore-forming protein; forms cation-selective hydrophilic pores of around 1 nm and causes cardiac stimulation and hemolysis. Pore formation is a multi-step process that involves recognition of membrane sphingomyelin using aromatic rich regions and adjacent phosphocholine binding sites for firm binding to the membrane accompanied by the transfer of the N-terminal region to the lipid-water interface and finally pore formation after oligomerization of several monomers (Kawashima et al., 2003; Shiomi et al., 2002).
Example: Echt-2 hemolysin of Monplex echo (a marine gastropod) (Q76CA2) [Animals]
Substrates: cation
Protein: Q76CA2 - Echotoxin-2 - Monoplex parthenopeus (Giant triton) (Monoplex echo) - Secreted
PMIDs: 14529730, 11821129

1.C.38.1.6  Cytolytic pore-forming tetrameric toxin (forms cation-selective pores (d = 1 nm) (Mebs et al., 1992). AnimalsCytolysin of Heteractis magnifica (P39088)
Substrates: cation
Protein: P39088 - Hemolytic toxin - Heteractis magnifica (Magnificent sea anemone) (Radianthus magnifica) - Secreted
Pfam: PF06369

1.C.38.1.7  The plant actinoporin homologue (293aas). Function unknown.
Example: Actinoporin homologue of Physcomitrella patens (A9S8W4) [Plants]
Protein: A9S8W4 - Predicted protein - Physcomitrella patens subsp. patens - Mitochondrion inner membrane / Multi-pass membrane protein
PMIDs: 18079367
Pfam: PF06369

1.C.38.1.8  Fragaceatoxin C (FraC) of the strawberry anemone (Structure solved to 1.8 Å resolution (PPDB acc # 4TSL); It is a crown-shaped nonamer with an external diameter of about 11.0 nm and an internal diameter of approximately 5.0 nm.) Almost identical to Equinatoxin II/Tenebrosin C (1.C.38.1.1) (Mechaly et al., 2011). Fragaceatoxin C (FraC) is an α-barrel pore-forming toxin (PFT). The crystal structures of FraC at four different stages of the lytic mechanism have been determined at 3.1Å resolution, namely the water-soluble state, the monomeric lipid-bound form, an assembly intermediate and the fully assembled transmembrane pore (Tanaka et al. 2015). The structure of the transmembrane pore exhibits a unique architecture composed of both protein and lipids, with some of the lipids lining the pore wall, acting as assembly cofactors. The pore exhibits lateral fenestrations that expose the hydrophobic core of the membrane to the aqueous environment. The incorporation of lipids from the target membrane within the structure of the pore provides a membrane-specific trigger for the activation of this haemolytic toxin. It has been reconstituted in planar lipid bilayers and engineered for DNA analysis. It shows a funnel-shaped geometry that allows tight wrapping around single-stranded DNA (ssDNA), resolving between homopolymeric C, T, and A polynucleotide stretches (Wloka et al. 2016). Despite the 1.2 nm internal constriction in the FraC pore, double-stranded DNA (dsDNA) can translocate through the nanopore at high applied potentials, presumably through deformation of the alpha-helical transmembrane region (Huang et al. 2017). Therefore, FraC nanopores might be useful for DNA sequencing and dsDNA analysis. Pore formation goes through a dimer intermediate and then generates the active octamer. Disrupting the key hydrophobic interaction between V60 and F163 (FraC numbering scheme) in the oligomerization interface of FraC, equinatoxin II (EqtII) and sticholysin II (StII) impairs the pore formation activity (Mesa-Galloso et al. 2016). It was reviewed by Gupta et al. 2023. FraE is almot identical to this protein.
Example: FraC of Actine fragacea (B9W5G6) [Animals]
Substrates: molecule
Protein: B9W5G6 - DELTA-actitoxin-Afr1a - Actinia fragacea (Strawberry anemone) - 1 TMS - Secreted
Structures: 3LIM, 3VWI, 3W9P, 3ZWG, 3ZWJ, 4TSL, 4TSN, 4TSO, 4TSP, 4TSQ, 4TSY, 4WDC, 5BPG, 5GWF, 6K2G
PMIDs: 19563820, 19268680
Pfam: PF06369

1.C.38.1.9  Equinatoxin 5 of 214 aas (Frazão et al. 2012). Bryoporin-7 (P61914; 214 aas) is 83% identical.
Example: Equinatoxin-5 of Actinia equina [Animals]
Substrates: molecule
Protein: Q93109 - DELTA-actitoxin-Aeq1b - Actinia equina (Beadlet anemone) - 2 TMS - Secreted

1.C.38.1.10  Cytolysin RTX-A of 175 aas. Forms cations-selective hydrophilic pores of around 1 nm and causes cardiac stimulation and hemolysis. Pore formation is a multi-step process that involves specific recognition of membrane sphingomyelin (but neither cholesterol nor phosphatidylcholine) and requires oligomerization of the toxin subunits (Frazão et al. 2012).
Example: Cytolysin RTX-A of Heteactis crispa (Radianthus macrodactylus) (Leathery sea anemone) [Animals]
Substrates: molecule
Protein: P58691 - DELTA-stichotoxin-Hcr4a - Radianthus crispa (Leathery sea anemone) (Heteractis crispa) - Secreted

1.C.38.1.11  Cytolysin Src-1 of 216 aas (Frazão et al. 2012).
Example: Cytolysin Src-1 of Sagartia rosea (sea anemone) [Animals]
Substrates: molecule
Protein: Q86FQ0 - DELTA-sagatoxin-Srs1a - Cylista elegans (Sea anemone) (Sagartia rosea) - 2 TMS - Secreted

1.C.38.1.12  Fragaceatoxin C (FraC), an alpha-barrel pore-forming protein, a cytolytic actinoporin, of 152 aas (Morante et al. 2015; Rojko et al. 2015). Pore formation goes through a dimer intermediate and then generates the active octamer. Disrupting the key hydrophobic interaction between V60 and F163 (FraC numbering scheme) in the oligomerization interface of FraC, equinatoxin II (EqtII) and sticholysin II (StII) impairs the pore formation activity (Mesa-Galloso et al. 2016).
Example: FraC of Callorhynchus milii [Animals]
Substrates: molecule
Protein: V9LHR3 - Fragaceatoxin C - Callorhynchus milii (Elephant fish)

1.C.38.1.13  Conoporin 1 of 242 aas
Example: Conotoxin 1 of Conus geographus (Geography cone) (Nubecula geographus) [Animals]
Substrates: molecule
Protein: W4VSJ6 - Conoporin 1 - Conus geographus (Geography cone)

1.C.38.1.14  Pore-forming toxin, Nigrelysin of 214 aas. The toxin lacks Cys and readily permeabilizes erythrocytes, as well as L1210 cells. CD spectroscopy revealed that its secondary structure is dominated by beta structure (58.5%) with 5.5% α-helix, and 35% random structure. Binding experiments to lipidic monolayers and to liposomes, as well as permeabilization studies in vesicles, revealed that the affinity of this toxin for sphingomyelin-containing membranes is quite similar to sticholysin II (StII) (Alvarado-Mesén et al. 2019).
Example: Nigrelysin of Anthopleura nigrescens
Substrates: molecule
Protein: AXG64230 - AXG64230.1 nigrelysin precursor - Anthopleura nigrescens - 2 TMS

1.C.38.1.15  Pore-forming cytolysin, Src-1-like, isoform X1 of 225 aas (Borges et al. 2018).
Example: Cytolysin of Notothenia coriiceps
Protein: XP_010767831.1 - PREDICTED: cytolysin Src-1-like isoform X1 - Notothenia coriiceps

1.C.38.1.16  Bryoporin of 178 aas, possibly with an N-terminal TMS. It has hemolytic activity in vitro and probably binds a phosphocholine derivative with the unique amido or hydroxyl groups found in sphingomyelin. It is involved in drought tolerance and is inhibited by sphingomyelin (Hoang et al. 2009). Pore-forming moss protein bryoporin is structurally and mechanistically related to actinoporins from evolutionarily distant cnidarians (Šolinc et al. 2022).
Example: Bryoporin of Physcomitrium pates (spreading leaved earth moss) (Physcomitrella patens)
Substrates: molecule
Protein: PHYPADRAFT_61094 (Q5UCA8) - Bryoporin - Physcomitrium patens (Spreading-leaved earth moss) (Physcomitrella patens)

1.C.38.1.17  Sticholysin II, EstII; She4, of 175 aas. Its 3-D structure has been solved (1GWY).Unveiling Sticholysin II and plasmid DNA interactions which have implications for developing non-viral vectors (Escalona-Rodriguez et al. 2024).
Example: She4 of Stichodactyla helianthus
Substrates: molecule
Protein: P07845.2 - ACTP2_STIHL RecName: Full=DELTA-stichotoxin-She4b; Short=DELTA-SHTX-She4b; AltName: Full=Cytolysin III; AltName: Full=Sticholysin II; Short=St II; Short=St-II; Short=StII; Short=StnII; AltName: Full=Sticholysin-2; Short=STCH2 - Stichodactyla helianthus - 1 TMS

1.C.38.1.18  Hydra Actinoporin-like toxin 1 of 187 aas. The 3-D structure is known (PDB acc# 7EKZ).
Example: Toxin of Hydra vulgaris (Hydra attenuata)
Substrates: molecule
Protein: P0DQV7 - Hydra actinoporin-like toxin 7 - Hydra vulgaris (Hydra) (Hydra attenuata) - Nematocyst

1.C.38.1.19  
Substrates: ion
Protein: P0DQV6 - Hydra actinoporin-like toxin 4 - Hydra vulgaris (Hydra) (Hydra attenuata)

1.C.38.1.20  
Substrates: ion
Protein: Q5R231 - DELTA-thalatoxin-Avl1a - Actineria villosa (Okinawan sea anemone)